Relations of Homo sapiens ARMCX5 in Comparative Toxicogenomics Database, through Pathway Commons
Pathway Commons computed the links between genes from records about chemicals. Many just mean that two genes share a chemical or a treatment in the cited papers.

ARMCX5 is affected by CGP 52608 [PMID 28238834]; CH-223191 [PMID 28655636]; Copper [PMID 20971185]; N(alpha)-methyl-L-tryptophan [PMID 31054353]; acrylamide [PMID 32763439]; aflatoxin B1 [PMID 27153756]; benzo[a]pyrene [PMID 27901495]; bisphenol A [PMID 31601247]; cyclosporin A [PMID 20106945, 25562108]; dicrotophos [PMID 28302478]; disodium selenite [PMID 18175754]; doxorubicin [PMID 29803840]; paracetamol [PMID 21420995]; potassium chromate [PMID 22714537]; quercetin [PMID 21632981]; thimerosal [PMID 27188386]; urethane [PMID 28818685]; valproic acid [PMID 25979313, 28001369, 29154799].
ARMCX5 is in a complex with RORA.